MNXR194016: reaction in the MetaNetX namespace

Reaction: PMF (MNXM01) [side 1] + alpha-L-Fuc-(1->2)-[alpha-D-Gal-(1->3)]-beta-D-Gal-(1->3)-alpha-D-GalNAc-(1->3)-alpha-D-GalNAc-di-trans,octa-cis-undecaprenyl diphosphate (MNXM1368181) [side 2] = PMF (MNXM01) [side 2] + alpha-L-Fuc-(1->2)-[alpha-D-Gal-(1->3)]-beta-D-Gal-(1->3)-alpha-D-GalNAc-(1->3)-alpha-D-GalNAc-di-trans,octa-cis-undecaprenyl diphosphate (MNXM1368181) [side 1]
Mass and charge balanced. Transport between compartments.
EC numbers: 7.5.99.a

The same reaction in each source database:
- MetaCyc TRANS-RXN-436: alpha-D-Gal-(1->3)-(alpha-L-Fuc-(1->2))-beta-D-Gal-(1->3)-alpha-D-GalNAc-(1->3)-alpha-D-GalNAc-PP-Und [inside] + H+ [outside] => alpha-D-Gal-(1->3)-(alpha-L-Fuc-(1->2))-beta-D-Gal-(1->3)-alpha-D-GalNAc-(1->3)-alpha-D-GalNAc-PP-Und [outside] + H+ [inside]
